EC 3.1.3.11: fructose-bisphosphatase (BRENDA) (part 12 of 17)

Protein in Rhodopseudomonas palustris: studied in [Springate 1982, Springgate 1972, Nel 1992]
Natural substrates and products in Rhodopseudomonas palustris: D-fructose 1,6-diphosphate + H2O -> ? (the enzyme may be involved in the regulation of the Calvin-Bassham carbon reduction cycle) [Springate 1982]
Substrates and products in Rhodopseudomonas palustris: D-fructose 1,6-diphosphate + H2O -> D-fructose 6-phosphate + phosphate [Springate 1982, Springgate 1972, Nel 1992]; sedoheptulose 1,7-bisphosphate + H2O -> sedoheptulose 7-phosphate + phosphate (at 22.4% of the activity with fructose 1,6-diphosphate) [Springate 1982, Springgate 1972]
Metals and ions in Rhodopseudomonas palustris: Mg2+ (Km: 3.3 mM) [Springate 1982, Springgate 1972]; Mg2+ (divalent cation required. Mn2+ or Mg2+) [Springate 1982, Springgate 1972]; Mn2+ (divalent cation required. Mn2+ or Mg2+) [Springate 1982, Springgate 1972]; Mn2+ (Km: 0.078 mM) [Springate 1982, Springgate 1972]; Mg2+ (only 27% of the maximal activity observed with Mn2+) [Springgate 1972]; Mn2+ (Km: 0.022 mM) [Springgate 1972]
Activators (+) in Rhodopseudomonas palustris: 2-mercaptoethanol (1 mM, stimulates) [Springate 1982]; Cys (1 mM, stimulates) [Springate 1982]; dithiothreitol (1 mM stimulates) [Springate 1982]; EDTA [Springate 1982]; sulfhydryl reagents (1 mM, stimulate in order of decreasing stimulation activity: glutathione, cysteine, dithiothreitol, 2-mercaptoethanol) [Springate 1982]; Cys (stimulates) [Springgate 1972]; DTT (activates) [Springgate 1972]; GSH (activates) [Springgate 1972]
Inhibitors (-) in Rhodopseudomonas palustris: AMP (no inhibition) [Springate 1982]; p-hydroxymercuribenzoate (strong) [Springate 1982]; 1,10-phenanthroline [Springgate 1972]; 8-hydroxyquinoline [Springgate 1972]; Cs+ [Springgate 1972]; EDTA (0.1 mM, complete inhibition) [Springgate 1972]; K+ [Springgate 1972]; KCN [Springgate 1972]; Li+ [Springgate 1972]; Na+ [Springgate 1972]; NH4+ [Springgate 1972]; p-hydroxymercuribenzoate [Springgate 1972]; sedoheptulose 1,7-diphosphate (competitive inhibition of activity with fructose 1,6-diphosphate) [Springgate 1972]
KM in Rhodopseudomonas palustris: 0.03 mM for sedoheptulose 1,7-diphosphate [Springate 1982]; 0.045 mM for fructose 1,6-diphosphate [Springate 1982, Springgate 1972]; 0.3 mM for sedoheptulose 1,7-diphosphate [Springgate 1972]
Specific activity in Rhodopseudomonas palustris: 8.81 µmol/min/mg [Springgate 1972]
Source tissue in Rhodopseudomonas palustris: leaf [Springate 1982, Nel 1992]
Molecular weight in Rhodopseudomonas palustris: 130000 Da (sucrose density gradient centrifugation) [Springate 1982, Springgate 1972]
pH optimum in Rhodopseudomonas palustris: 8.5 [Springate 1982]; 8.5 (hydrolysis of fructose 1,6-diphosphate or sedoheptulose 1,7-diphosphate) [Springgate 1972]
pH range in Rhodopseudomonas palustris: 7.5-8.5 (pH 7.5: 65% of maximal activity, pH 8.5: optimum) [Springate 1982]
Thermal stability in Rhodopseudomonas palustris: 50 °C (1 min, 65% loss of activity without Mn2+, 12% loss of activity in presence of 0.3 mM Mn2+) [Springgate 1972]
Storage in Rhodopseudomonas palustris: -20°C, 0.1 mM MnCl2, 1 mM DTT, 0.01 M Tris-HCl buffer, pH 7.4, stable for at least 3 months [Springate 1982, Springgate 1972]

Protein in Meleagris gallopavo: studied in [Han 1982, McPherson 1977, Han 1975]
Substrates and products in Meleagris gallopavo: D-fructose 1,6-diphosphate + H2O -> D-fructose 6-phosphate + phosphate [Han 1982, McPherson 1977, Han 1975]
Metals and ions in Meleagris gallopavo: K+ (activates) [Han 1982]; Mg2+ (optimal concentration at pH 7.5: 1-1.5 mM) [Han 1982]; Mg2+ (divalent cation required. Mn2+ or Mg2+) [Han 1982, Han 1975]; Mn2+ (divalent cation required. Mn2+ or Mg2+) [Han 1982, Han 1975]; Mn2+ (optimal concentration at pH 7.5: 0.05-0.07 mM) [Han 1982]; Tl+ (activates) [Han 1982]; Mg2+ (optimal concentration: 1-1.5 mM) [Han 1975]; Mn2+ (Mn2+ is significantly more effective than Mg2+) [Han 1975]; Mn2+ (optimal concentration: 0.05-0.075 mM) [Han 1975]
Activators (+) in Meleagris gallopavo: EDTA (activation) [Han 1975]; His (activation) [Han 1975]; His (D-His and L-His activate equally) [Han 1975]
Inhibitors (-) in Meleagris gallopavo: AMP (sensitivity decreases greatly with increasing pH or temperature. Inhibition of Zn2+ and AMP is synergistic) [Han 1982]; Mg2+ (inhibits above the optimal concentration of 1-1.5 mM) [Han 1982]; Mn2+ (inhibits above the optimal concentration of 0.05-0.07 mM) [Han 1982]; Zn2+ (pH 7.5, 0.0015 mM, 92% inhibition. Inhibition of Zn2+ and AMP is synergistic) [Han 1982]; AMP (sensitivity to AMP is decreased with increase in pH, temperature and Mg2+ concentration) [Han 1975]; fructose 1,6-diphosphate (above 0.015 mM) [Han 1975]; Mg2+ (above 1.5 mM) [Han 1975]; Mn2+ (above 0.075 mM) [Han 1975]
Specific activity in Meleagris gallopavo: 25.3 µmol/min/mg [Han 1982]; 6.9 µmol/min/mg (pH 9.2) [Han 1975]; 18.05 µmol/min/mg (pH 7.5) [Han 1975]
Source tissue in Meleagris gallopavo: liver [Han 1982, McPherson 1977]; kidney [Han 1975]
Subunits in Meleagris gallopavo: tetramer (4 * 36000, SDS-PAGE) [Han 1982]; tetramer (4 * 29000 core fragment + 70000 Da associated peptide, SDS-PAGE) [McPherson 1977]
Molecular weight in Meleagris gallopavo: 36000 Da (4 * 36000, SDS-PAGE) [Han 1982]; 144000 Da (sucrose density gradient centrifugation) [Han 1982]; 29000 Da (4 * 29000 core fragment + 70000 Da associated peptide, SDS-PAGE) [McPherson 1977]
pH optimum in Meleagris gallopavo: 7.4-7.6 (in presence of chelating agents) [Han 1982]; 8.4-8.5 (without chelating agents) [Han 1982]; 7.3-7.7 (in presence of His, at 42°C) [Han 1975]; 7.5-7.7 (in presence of His, at 30°C) [Han 1975]; 8.3-8.5 (at 30°C and at 42°C) [Han 1975]
Stability in Meleagris gallopavo: immobilization on CNBr-activated Sepharose 4B, 57% loss of activity [Han 1982]
Purification in Meleagris gallopavo: simple purification procedure [McPherson 1977]

Protein in Synechococcus sp.: PCC 7942 [Tamoi 1996]; PCC 6803 [Tamoi 1998]; studied in [Yabuta 2008]; SYNPCC7002_A1301 (B1XLK5) (bifunctional D-fructose 1,6-bisphosphatase class 2/sedoheptulose 1,7-bisphosphatase, EC 3.1.3.11 and EC 3.1.3.37, respectively) [De Porcellinis 2018]
Substrates and products in Synechococcus sp.: D-fructose 1,6-diphosphate + H2O -> D-fructose 6-phosphate + phosphate [Tamoi 1996, Tamoi 1998]; sedoheptulose 1,7-bisphosphate + H2O -> sedoheptulose 7-phosphate + phosphate (activity with isoenzyme F-1, no activity with isoenzyme F-II) [Tamoi 1996]; sedoheptulose 1,7-bisphosphate + H2O -> sedoheptulose 7-phosphate + phosphate [Tamoi 1998]
Inhibitors (-) in Synechococcus sp.: AMP (isoenzyme F-I is inhibited, isoenzyme F-II is not inhibited) [Tamoi 1996]; AMP (isoenzyme F-I) [Tamoi 1998]
KM in Synechococcus sp.: 0.025 mM for fructose 1,6-diphosphate (isoenzyme F-II) [Tamoi 1996]; 0.052 mM for fructose 1,6-diphosphate (isoenzyme F-I) [Tamoi 1996]; 0.118 mM for sedoheptulose-1,7-diphosphate [Tamoi 1996]; 0.057 mM for fructose 1,6-diphosphate (isoenzyme F-I) [Tamoi 1998]; 0.18 mM for sedoheptulose 1,7-diphosphate (isoenzyme F-I) [Tamoi 1998]
Specific activity in Synechococcus sp.: 11.7 µmol/min/mg [Tamoi 1996]; 15 µmol/min/mg [Tamoi 1998]
Function in Synechococcus sp.: physiological function (overexpression of BiBPase enhances growth, cell size, and photosynthetic O2 evolution, and coordinately upregulates enzymes in the Calvin Benson cycle including RuBisCO and fructose-1,6-bisphosphate aldolase. Overexpression downregulates enzymes in respiratory carbon metabolism including glucose-6-phosphate dehydrogenase. The content of glycogen is significantly reduced while the soluble carbohydrate content is increased) [De Porcellinis 2018]
Variants in Synechococcus sp.: to avoid the decrease in accumulation of a foreign protein in the chloroplasts caused by excess expression of FBP/SBPase for enhancing plant growth, transplastomic tobacco plants are generated carrying a S.7942 fbp/sbp transgene with a different promoter in the plastid genome. Analyses of the photosynthetic parameters and the metabolites of transformants indicates that a 2 to 3fold increase in levels of FBPase and SBPase activity is sufficient to increase the final amount of dry matter by up to 1.8fold relative to the wild-type plants [Yabuta 2008]
Subunits in Synechococcus sp.: tetramer (4 * 37000, isoenzyme F-II, SDS-PAGE) [Tamoi 1996]; tetramer (4 * 40000, isoenzyme F-I, SDS-PAGE) [Tamoi 1996]; tetramer (4 * 42000, SDS-PAGE) [Tamoi 1998]
Molecular weight in Synechococcus sp.: 37000 Da (4 * 37000, isoenzyme F-II, SDS-PAGE) [Tamoi 1996]; 40000 Da (4 * 40000, isoenzyme F-I, SDS-PAGE) [Tamoi 1996]; 150000 Da (isoenzyme F-II, gel filtration) [Tamoi 1996]; 160000 Da (isoenzyme F-I) [Tamoi 1996]; 42000 Da (4 * 42000, SDS-PAGE) [Tamoi 1998]; 168000 Da (gel filtration) [Tamoi 1998]
pH optimum in Synechococcus sp.: 8 (isoenzyme F-I) [Tamoi 1996]; 9 (isoenzyme F-II) [Tamoi 1996]; 8 [Tamoi 1998]
Cloning in Synechococcus sp.: isoenzyme F-I and F-II, expression in Escherichia coli [Tamoi 1996]
Purification in Synechococcus sp.: 2 isoenzymes: F-I and F-II [Tamoi 1996, Tamoi 1998]
Application in Synechococcus sp.: biotechnology (photosynthesis-elevated transplastomic plants expressing FBP/SBPase promote growth and productivity of approximately 1.8fold as compared with wild-type plants, suggesting that the effective packaging of multigenes, FBP/SBPase and a gene involved in value-added traits into plastid genomes simultaneously provide further improvement of the potential for plastid transformation and more efficient production of foreign proteins, such as edible vaccines, pharmaceuticals and antibodies, in tobacco leaves) [Yabuta 2008]
Names used in Synechococcus sp.: FBPase [Yabuta 2008]; fructose 1,6-bisphosphatase [Yabuta 2008]; BiBPase [De Porcellinis 2018]; SYNPCC7002_A1301 [De Porcellinis 2018]

Protein in Leishmania major: constituvie expression of enzyme in both extracellular and intracellular stages [Naderer 2006]; O97193 [Yuan 2017]
Reaction and mechanism in Leishmania major: D-fructose 1,6-bisphosphate + H2O = D-fructose 6-phosphate + phosphate (metal-dependent reaction mechanism, allosteric mechanism of the enzyme, overview) [Yuan 2017]
Natural substrates and products in Leishmania major: D-fructose 1,6-bisphosphate + H2O -> D-fructose 6-phosphate + phosphate [Yuan 2017]
Substrates and products in Leishmania major: the higher Km for D-fructose 1,6-bisphosphate of LmFBPase compared to the Escherichia coli enzyme may be explained by a sequence difference at the active site, with Tyr221 replaced by Asn221 resulting in the loss of a direct hydrogen bond with substrate D-fructose 1,6-bisphosphate. Binding structure analysis of substrate and product, overview [Yuan 2017]
Metals and ions in Leishmania major: Mg2+ (required, Km is 1.2 mM) [Yuan 2017]; metal binding structure of the enzyme, overview [Yuan 2017]
Inhibitors (-) in Leishmania major: AMP (allosteric inhibitor. AMP binding triggers a rearrangement of hydrogen bonds across the large and small interfaces. Retraction of the effector loop required for AMP binding releases the side chain of His23 from the dimer-dimer interface. This is coupled with a flip of the side chain of Arg48 which ties down the key catalytic dynamic loop in a disengaged conformation and also locks the tetramer in an inactive rotated T-state; AMP binds to an effector site about 30 A distant from the active site and acts as an allosteric inhibitor, the crystal structure of LmFBPase complexed with its allosteric inhibitor AMP shows an inactive form of the tetramer, in which the dimer pairs are rotated by 18° relative to each other, revealing an allosteric mechanism in which AMP binding triggers a rearrangement of hydrogen bonds across the large and small interfaces. Retraction of the effector loop required for AMP binding releases the side chain of His23 from the dimer-dimer interface. This is coupled with a flip of the side chain of Arg48 which ties down the key catalytic dynamic loop in a disengaged conformation and also locks the tetramer in an inactive rotated T-state. AMP inhibits the catalytic activity of LmFBPase without eliminating the substrate binding) [Yuan 2017]; Ca2+ (similar inhibition constant as Mn2+) [Yuan 2017]; fructose-2,6-bisphosphate (fructose 2,6-bisphosphate binds at the active site, and shows a synergistic inhibitory effect with AMP) [Yuan 2017]; Mn2+ (thermostability of LmFBPase is increased by more than 9°C in the presence of Mn2+) [Yuan 2017]
Ki in Leishmania major: 0.0019 mM for fructose-2,6-bisphosphate (pH 8.0, 37°C) [Yuan 2017]; 0.0443 mM for Mn2+ (pH 8.0, 37°C) [Yuan 2017]; 0.0638 mM for AMP (pH 8.0, 37°C) [Yuan 2017]
KM in Leishmania major: activity assays show that the substrate D-fructose 1,6-bisphosphate binds to the enzyme with positive cooperativity, Michaelis-Menten plot [Yuan 2017]; 0.0198 mM for D-fructose 1,6-bisphosphate (pH 8.0, 37°C) [Yuan 2017]
kcat in Leishmania major: 8 s-1 for D-fructose 1,6-bisphosphate (pH 8.0, 37°C) [Yuan 2017]
kcat/KM in Leishmania major: 404 mM-1 s-1 for D-fructose 1,6-bisphosphate (pH 8.0, 37°C) [Yuan 2017]
Function in Leishmania major: drug target (potential drug target against Leishmania parasites) [Yuan 2017]; evolution (structures of Leishmania fructose-1,6-bisphosphatase (FBPase) reveal species-specific differences in the mechanism of allosteric inhibition of FBPases) [Yuan 2017]; metabolism (gluconeogenic enzyme) [Yuan 2017]; the apoform of enzyme LmFBPase is a homotetramer in which the dimer of dimers adopts a planar conformation with disordered dynamic loops. The structure of LmFBPase, complexed with manganese and the catalytic product phosphate, shows the dynamic loops locked into the active sites. The dynamic loop (residues 52-71), which has been shown to be catalytically important in mammalian FBPases, is in a similar position in LmFBPase but shows functionally important sequence differences and has two insertions (Tyr57 and Gln61) compared with mammalian and bacterial sequences. Enzyme structure analysis and structure-function relationship, modeling, overview. Conformational variability of the FBPase active site [Yuan 2017]
Localisation in Leishmania major: glycosome (of host cell) [Naderer 2006]
Variants in Leishmania major: enzyme null-mutant, unable to grow in the absence of hexose, null mutant promastigotes are internalized by macrophages and differentiate into amastigotes but are unable to replicate in the macrophage phagolysosome. Mutant persists in mice but fails to generate normal lesions [Naderer 2006]
Subunits in Leishmania major: homotetramer (the apoform of enzyme LmFBPase is a homotetramer in which the dimer of dimers adopts a planar conformation with disordered dynamic loops) [Yuan 2017]; homotetramer (the dimer of dimers adopts a planar conformation with disordered dynamic loops) [Yuan 2017]; enzyme structure analysis and structure-function relationship, overview. Not only interactions across both the small and the large interfaces, but also interactions between diagonal chains are formed. Two independent, but identical symmetry-related clusters of hydrogen bonds, each lying across the 2fold symmetry axis of the tetramer, are formed by Asn195 and Arg48. The rearrangement of these eight hydrogen bonds that stabilize the core of the homotetramer in the planar R-state regulates the R to T switching mechanism [Yuan 2017]
pH optimum in Leishmania major: 8 (assay at) [Yuan 2017]
Temperature optimum in Leishmania major: 37 °C (assay at) [Yuan 2017]
Thermal stability in Leishmania major: 8-56.5 °C (temperature midpoint for the protein unfolding transition of enzyme LmFBPase is 56.5°C, thermostability in the presence of the substrate fructose-2,6-bisphosphate is highly increased for LmFBPase with a DELTATm of about 8°C. The stabilization effect of the substrate is not eliminated by AMP, but the stabilizing effects are additive. Thermostability of LmFBPase is increased by more than 9°C in the presence of Mn2+) [Yuan 2017]
Stability in Leishmania major: the stabilization effect of the substrate fructose-1,6-bisphosphate is not eliminated by AMP, but the stabilizing effects are additive. The catalytic product fructose-6-phosphate also shows a stabilization effect on LmFBPase, but not as significant as the substrate [Yuan 2017]
Crystal structure in Leishmania major: purified enzyme LmFBPase as apoenzyme, and LmFBPase complexed with Mn2+ and product phosphate or substrate fructose 1,6-bisphosphate, or LmFBPase complexed with its allosteric inhibitor AMP, hanging drop vapor diffusion technique, mixing of 0.0015 ml of 3.8 mg/ml of protein in 20 mM TEA, 5 mM MgCl2, 50 mM KCl, 10% glycerol, 1 mM fructose 1,6-bisphosphate, pH 7.0, with 0.0015 ml reservoir solution containing 20% w/v PEG 3350, 0.05 M citric acid, and 0.05 M Bis-Tris propane, pH 5.0, 17°C, 3 days, for ligand-bound enzyme crystals, mixing of 0.0015 ml of 4 mg/ml protein in 20 mM TEA, 5 mM MgCl2, 50 mM KCl, 10% glycerol, 1 mM substrate/product, 10 mM MnCl2, or 2 mM AMP, pH 7.0-7.2, with 0.0015 ml of reservoir solution containing 20% w/v PEG 3350, 0.05 M citric acid, and 0.05 M Bis-Tris propane, pH 6.0, 3 weeks, 17°C, X-ray diffraction structure determination and analysis at 2.41-2.9 A resolution, molecular replacement using the pig liver FBPase structure (PDB ID 5FBP) as template [Yuan 2017]; vapor diffusion using the hanging-drop technique [Yuan 2017]
Cloning in Leishmania major: expression in Escherichia coli BL21(DE3) Gold strain [Yuan 2017]
Application in Leishmania major: drug development (the structure of the effector site of LmFBPase shows different structural features compared with human FBPases, thereby offering a potential and species-specific drug target) [Yuan 2017]
Names used in Leishmania major: fructose-1,6-bisphosphatase [Yuan 2017]; LmFBPase [Yuan 2017]

Protein in Corynebacterium glutamicum: studied in [Rittmann 2003, Georgi 2005, Qi 2007]; overexpression of enzyme in strains grown on different sugars [Becker 2005]
Natural substrates and products in Corynebacterium glutamicum: D-fructose 1,6-bisphosphate + H2O -> D-fructose 6-phosphate + phosphate (enzyme is usually regarded as a regulatory enzyme of gluconeogenesis) [Rittmann 2003]; D-fructose 1,6-bisphosphate + H2O -> D-fructose 6-phosphate + phosphate (Fbp plays a key role in gluconeogenesis that supplies cellular building blocks such as hexose and intermediates of the pentose phosphate pathway for cell growth. Fructose-1,6-bisphosphatase increases its abundance by 2.0-2.7fold on various aromatic compounds. Fbp plays a key role in aromatic assimilation by Coryneacterium glutamicum. The Fbp gene is disrupted and the mutant WTDfbp loses the ability to grow on aromatic compounds. Genetic complementation by the Fbp gene restores this ability) [Qi 2007]
Substrates and products in Corynebacterium glutamicum: D-fructose 1,6-bisphosphate + H2O -> D-fructose 6-phosphate + phosphate [Rittmann 2003]; D-glucose 6-phosphate + H2O -> D-glucose + phosphate (23% of the activity found with D-fructose 1,6-bisphosphate) [Rittmann 2003]
Metals and ions in Corynebacterium glutamicum: Mg2+ [Rittmann 2003]; Mn2+ [Rittmann 2003]
Inhibitors (-) in Corynebacterium glutamicum: AMP-Mn [Rittmann 2003]; D-fructose-1-phosphate [Rittmann 2003]; D-fructose-2,6-bisphosphate [Rittmann 2003]; Li+ [Rittmann 2003]; MnAMP [Rittmann 2003]; MnUDP [Rittmann 2003]; phosphate [Rittmann 2003]; phosphoenolpyruvate [Rittmann 2003]; UDP-Mn [Rittmann 2003]
Ki in Corynebacterium glutamicum: 0.09 mM for AMP-Mn (pH 7.7, 30°C) [Rittmann 2003]; 0.14 mM for Li+ (pH 7.7, 30°C) [Rittmann 2003]; 0.36 mM for phosphoenolpyruvate (pH 7.7, 30°C) [Rittmann 2003]; 1.2 mM for D-fructose-1-phosphate (pH 7.7, 30°C) [Rittmann 2003]; 1.6 mM for phosphate (pH 7.7, 30°C) [Rittmann 2003]; 3.4 mM for D-fructose-2,6-bisphosphate (pH 7.7, 30°C) [Rittmann 2003]; 5 mM for UDP-Mn (pH 7.7, 30°C) [Rittmann 2003]
KM in Corynebacterium glutamicum: 0.014 mM for D-fructose-1,6-bisphosphate (pH 7.7, 30°C) [Rittmann 2003]
kcat in Corynebacterium glutamicum: 3.2 s-1 for D-fructose-1,6-bisphosphate (pH 7.7, 30°C) [Rittmann 2003]
Subunits in Corynebacterium glutamicum: homotetramer (4 * 35500, SDS-PAGE) [Rittmann 2003]
Molecular weight in Corynebacterium glutamicum: 35500 Da (4 * 35500, SDS-PAGE) [Rittmann 2003]; 140000 Da [Rittmann 2003]
Cloning in Corynebacterium glutamicum: xpression with a N-terminal His-tag in Escherichia coli [Rittmann 2003]
Purification in Corynebacterium glutamicum: the recombinant enzyme [Rittmann 2003]
Application in Corynebacterium glutamicum: synthesis (overexpression of enzyme increases the lysine yield by 40% for growth on glucose and by 30% for growth on fructose or sucrose. Overexpression causes a redirection of carbon flux from glycolysis toward the pentose pathway and thus leads to increased NADPH supply. Use of overexpression for starch- and molasses-based industrial lysine production) [Becker 2005]; synthesis (enzyme is a limiting factor for lysine production by Corynebacterium glutamicum. In strains overexpression enzyme lysine yields on glucose and/or fructose as carbon source remain unchanged, but lysine yield on sucrose increases twofold) [Georgi 2005]
Names used in Corynebacterium glutamicum: FBPase II [Rittmann 2003]; Fbp [Qi 2007]

Protein in Ptyas dhumnades: studied in [Xu 1982]; snake [Zhang 2000]
Natural substrates and products in Ptyas dhumnades: D-fructose 1,6-bisphosphate + H2O -> D-fructose 6-phosphate + phosphate (enzyme is usually regarded as a regulatory enzyme of gluconeogenesis) [Zhang 2000]
Substrates and products in Ptyas dhumnades: D-fructose 1,6-diphosphate + H2O -> D-fructose 6-phosphate + phosphate [Xu 1982]; D-fructose 1,6-bisphosphate + H2O -> D-fructose 6-phosphate + phosphate [Zhang 2000]
Metals and ions in Ptyas dhumnades: Cs+ (enhances activity) [Xu 1982]; K+ (activates) [Xu 1982]; Mg2+ (divalent cation required. Mn2+, Mg2+ or Zn2+) [Xu 1982]; Mn2+ (divalent cation required. Mn2+, Mg2+ or Zn2+) [Xu 1982]; Na+ (no activation) [Xu 1982]; Zn2+ (divalent cation required. Mn2+, Mg2+ or Zn2+) [Xu 1982]
Activators (+) in Ptyas dhumnades: NH4+ (enhances activity) [Xu 1982]; AMP (4fold activation at pH 9.2) [Zhang 2000]; K+ [Zhang 2000]
Inhibitors (-) in Ptyas dhumnades: AMP [Xu 1982]; AMP (the AMP binding is mainly located in the N-terminal region) [Zhang 2000]
Ki in Ptyas dhumnades: 0.0006 mM for AMP (pH 7.5, 30°C, wild-type enzyme) [Zhang 2000]; 0.00085 mM for AMP (pH 7.5, 30°C, recombinant enzyme) [Zhang 2000]; 1.2 mM for AMP (pH 7.5, 30°C, chimeric enzyme) [Zhang 2000]
KM in Ptyas dhumnades: 0.0001 mM for D-fructose 1,6-bisphosphate (pH 7.5, 30°C, wild-type enzyme) [Zhang 2000]; 0.00011 mM for D-fructose 1,6-bisphosphate (pH 7.5, 30°C, recombinant enzyme) [Zhang 2000]; 0.00014 mM for D-fructose 1,6-bisphosphate (pH 7.5, 30°C, chimeric enzyme) [Zhang 2000]
Specific activity in Ptyas dhumnades: 48 µmol/min/mg [Xu 1982]
Source tissue in Ptyas dhumnades: muscle [Xu 1982, Zhang 2000]
Post-translational modification in Ptyas dhumnades: side-chain modification (a chimeric enzyme is constructed where the amino terminal residues, 1-60, are derived from the rat liver enzyme) [Zhang 2000]
Subunits in Ptyas dhumnades: tetramer (4 * 35000, SDS-PAGE) [Xu 1982]; x * 36000, SDS-PAGE [Zhang 2000]
Molecular weight in Ptyas dhumnades: 35000 Da (4 * 35000, SDS-PAGE) [Xu 1982]; 140000 Da (gel filtration) [Xu 1982]; 36000 Da (x * 36000, SDS-PAGE) [Zhang 2000]
pH optimum in Ptyas dhumnades: 6.6 (in absence of KCl) [Xu 1982]; 7 (in presence of 0.4 M KCl) [Xu 1982]
Cloning in Ptyas dhumnades: commentary [Zhang 2000]
Purification in Ptyas dhumnades: recombinant enzyme [Zhang 2000]

Protein in Pelophylax lessonae: studied in [Dziewulska-Szwajkowska 1999, Dziewulska-Szwajkowska 2010]
Natural substrates and products in Pelophylax lessonae: D-fructose 1,6-diphosphate + H2O -> ? (regulatory enzyme in gluconeogenesis) [Dziewulska-Szwajkowska 1999]; D-fructose 1,6-bisphosphate + H2O -> D-fructose 6-phosphate + phosphate [Dziewulska-Szwajkowska 2010]
Substrates and products in Pelophylax lessonae: D-fructose 1,6-diphosphate + H2O -> D-fructose 6-phosphate + phosphate [Dziewulska-Szwajkowska 1999]
Metals and ions in Pelophylax lessonae: K+ (activates) [Dziewulska-Szwajkowska 1999]; Mg2+ (required) [Dziewulska-Szwajkowska 1999]; Mg2+ (required for activity) [Dziewulska-Szwajkowska 2010]
Inhibitors (-) in Pelophylax lessonae: AMP (allosteric) [Dziewulska-Szwajkowska 1999]; fructose 2,6-diphosphate [Dziewulska-Szwajkowska 1999]; AMP (acts synergistically with fructose-2,6-bisphosphate on the frog muscle FBPase) [Dziewulska-Szwajkowska 2010]; Ca2+ [Dziewulska-Szwajkowska 2010]; D-fructose 1,6-bisphosphate (substrate inhibition at higher concentrations) [Dziewulska-Szwajkowska 2010]; D-fructose-2,6-bisphosphate (acts synergistically with AMP on the frog muscle FBPase) [Dziewulska-Szwajkowska 2010]
Ki in Pelophylax lessonae: 0.000028 mM for D-fructose-2,6-bisphosphate (pH 7.5, 25°C, in presence of 500 nM AMP) [Dziewulska-Szwajkowska 2010]; 0.000092 mM for D-fructose-2,6-bisphosphate (pH 7.5, 25°C, in presence of 50 nM AMP) [Dziewulska-Szwajkowska 2010]; 0.000114 mM for D-fructose-2,6-bisphosphate (pH 7.5, 25°C) [Dziewulska-Szwajkowska 2010]
IC50 in Pelophylax lessonae: 0.0002 mM for AMP (pH 7.5, 25°C) [Dziewulska-Szwajkowska 2010]; 0.055 mM for D-fructose 1,6-bisphosphate (pH 7.5, 25°C) [Dziewulska-Szwajkowska 2010]; 0.091 mM for Ca2+ (pH 7.5, 25°C) [Dziewulska-Szwajkowska 2010]
KM in Pelophylax lessonae: 0.00172 mM for fructose 1,6-diphosphate [Dziewulska-Szwajkowska 1999]
Specific activity in Pelophylax lessonae: 20 µmol/min/mg (purified enzyme, pH 7.5, 25°C) [Dziewulska-Szwajkowska 2010]
Source tissue in Pelophylax lessonae: liver [Dziewulska-Szwajkowska 1999]; skeletal muscle [Dziewulska-Szwajkowska 2010]
Subunits in Pelophylax lessonae: tetramer (4 * 37300, SDS-PAGE) [Dziewulska-Szwajkowska 1999]; x * 37000, SDS-PAGE [Dziewulska-Szwajkowska 2010]
Molecular weight in Pelophylax lessonae: 37300 Da (4 * 37300, SDS-PAGE) [Dziewulska-Szwajkowska 1999]; 37000 Da (x * 37000, SDS-PAGE) [Dziewulska-Szwajkowska 2010]
pH optimum in Pelophylax lessonae: 7.5 [Dziewulska-Szwajkowska 1999, Dziewulska-Szwajkowska 2010]
pH range in Pelophylax lessonae: 6.7-8.8 (pH 6.7: about 40% of maximal activity, pH 8.8: about 35% of maximal activity) [Dziewulska-Szwajkowska 1999]; 6-9.5 (activity range) [Dziewulska-Szwajkowska 2010]
Temperature optimum in Pelophylax lessonae: 25 °C (assay at) [Dziewulska-Szwajkowska 2010]
Purification in Pelophylax lessonae: native enzyme by heat treatment at 61°C for 2 min, ammonium sulfate fractionation, dialysis and adosption chromatography on a phosphocellulose resin with elution by inhibitors AMP and fructose-2,6-bisphosphate [Dziewulska-Szwajkowska 2010]
Names used in Pelophylax lessonae: FBPase [Dziewulska-Szwajkowska 2010]

References:
[Springate 1982] Springate, C.F.; Stachow, C.S. Fructose-bisphosphatase from Rhodopseudomonas palustris (1982), Methods Enzymol., 90, 378-384.
[Xu 1982] Xu, G.J.; Shi, J.P.; Wang, Y.L. Fructose-1,6-bisphosphatase from snake muscle (Zaocys dhumnades) (1982), Methods Enzymol., 90, 349-351.
[Han 1982] Han, P.F.; Johnson, J. Fructose-1,6-bisphosphatase from turkey liver (1982), Methods Enzymol., 90, 334-340.
[McPherson 1977] McPherson, A.; Burkey, D.; Stankiewicz, P. Crystalline alkaline form fructose-1,6-diphosphatase. A simple purification procedure and preliminary x-ray diffraction analysis (1977), J. Biol. Chem., 252, 7031-7034.
[Han 1975] Han, P.F.; Owen, G.S.; Johnson, J. Purification and properties of fructose 1,6-bisphosphatase from turkey liver (1975), Arch. Biochem. Biophys., 168, 171-179.
[Springgate 1972] Springgate, C.F.; Stachow, C.S. Fructose 1,6-diphosphatase from Rhodopseudomonas palustris. I. Purification and properties (1972), Arch. Biochem. Biophys., 152, 1-12.
[Tamoi 1996] Tamoi, M.; Ishikawa, T.; Takeda, T.; Shigeoka, S. Molecular characterization and resistance to hydrogen peroxide of two fructose-1,6-bisphosphatases from Synechococcus PCC 7942 (1996), Arch. Biochem. Biophys., 334, 27-36.
[Tamoi 1998] Tamoi, M.; Murakami, A.; Takeda, T.; Shigeoka, S. Acquisition of a new type of fructose-1,6-bisphosphatase with resistance to hydrogen peroxide in cyanobacteria: molecular charactarization of the enzyme from Synechocystis PCC 6803 (1998), Biochim. Biophys. Acta, 1383, 232-244.
[Dziewulska-Szwajkowska 1999] Dziewulska-Szwajkowska, D.; Dzugaj, A. Regulatory properties of Rana esculenta liver D-fructose-1,6-bisphosphate 1-phosphohydrolase and their comparison with properties of other vertebrate liver isoenzymes (1999), Comp. Biochem. Physiol. B, 122, 241-251.
[Nel 1992] Nel, W.; Terblanche, S.E. Plant fructose-1,6-bisphosphatases: characteristics and properties (1992), Int. J. Biochem., 24, 1267-1283.
[Rittmann 2003] Rittmann, D.; Schaffer, S.; Wendisch, V.F.; Sahm, H. Fructose-1,6-bisphosphatase from Corynebacterium glutamicum: expression and deletion of the fbp gene and biochemical characterization of the enzyme (2003), Arch. Microbiol., 180, 285-292.
[Zhang 2000] Zhang, F.W.; Zhao, F.K.; Xu, G.J. Molecular cloning, expression and purification of muscle fructose-1,6-bisphosphatase from Zaocys dhumnades: the role of the N-terminal sequence in AMP activation at alkaline pH (2000), Biol. Chem., 381, 561-566.
[Becker 2005] Becker, J.; Klopprogge, C.; Zelder, O.; Heinzle, E.; Wittmann, C. Amplified expression of fructose 1,6-bisphosphatase in Corynebacterium glutamicum increases in vivo flux through the pentose phosphate pathway and lysine production on different carbon sources (2005), Appl. Environ. Microbiol., 71, 8587-8596.
[Georgi 2005] Georgi, T.; Rittmann, D.; Wendisch, V.F. Lysine and glutamate production by Corynebacterium glutamicum on glucose, fructose and sucrose: roles of malic enzyme and fructose-1,6-bisphosphatase (2005), Metab. Eng., 7, 291-301.
[Naderer 2006] Naderer, T.; Ellis, M.A.; Sernee, M.F.; De Souza, D.P.; Curtis, J.; Handman, E.; McConville, M.J. Virulence of Leishmania major in macrophages and mice requires the gluconeogenic enzyme fructose-1,6-bisphosphatase (2006), Proc. Natl. Acad. Sci. USA, 103, 5502-5507.
[Qi 2007] Qi, S.W.; Chaudhry, M.T.; Zhang, Y.; Meng, B.; Huang, Y.; Zhao, K.X.; Poetsch, A.; Jiang, C.Y.; Liu, S.; Liu, S.J. Comparative proteomes of Corynebacterium glutamicum grown on aromatic compounds revealed novel proteins involved in aromatic degradation and a clear link between aromatic catabolism and gluconeogenesis via fructose-1,6-bisphosphatase (2007), Proteomics, 7, 3775-3787.
[Yabuta 2008] Yabuta, Y.; Tamoi, M.; Yamamoto, K.; Tomizawa, K.; Yokota, A.; Shigeoka, S. Molecular design of photosynthesis-elevated chloroplasts for mass accumulation of a foreign protein (2008), Plant Cell Physiol., 49, 375-385.
[Dziewulska-Szwajkowska 2010] Dziewulska-Szwajkowska, D.; Dzugaj, A. Kinetic properties of Pelophylax esculentus muscle FBPase (2010), Comp. Biochem. Physiol. B, 157, 294-300.
[Yuan 2017] Yuan, M.; Vasquez-Valdivieso, M.G.; McNae, I.W.; Michels, P.A.M.; Fothergill-Gilmore, L.A.; Walkinshaw, M.D. Structures of Leishmania fructose-1,6-bisphosphatase reveal species-specific differences in the mechanism of allosteric inhibition (2017), J. Mol. Biol., 429, 3075-3089 .
[De Porcellinis 2018] De Porcellinis, A.J.; Noergaard, H.; Brey, L.M.F.; Erstad, S.M.; Jones, P.R.; Heazlewood, J.L.; Sakuragi, Y. Overexpression of bifunctional fructose-1,6-bisphosphatase/sedoheptulose-1,7-bisphosphatase leads to enhanced photosynthesis and global reprogramming of carbon metabolism in Synechococcus sp. PCC 7002 (2018), Metab. Eng., 47, 170-183 .